BAD: pathway-derived functional interactions
Reactome functional interaction network. Organism: Homo sapiens.

- BAD acts on [activation] AIFM1, CASP3, CYCS.
- BAD is acted on by [activation, catalysis] AKT1, MAPK8.
- BAD is acted on by [activation] AKT2, MAPK1, MAPK10, MAPK3, MAPK9, PRKACA.
- BAD is acted on by [catalysis] PPP3CC, PPP3R1.
- BAD is functionally linked, without direction, to [same complex, shared input] BCL2, BCL2L1, PRKCD, SFN, SNCA, YWHAB, YWHAE, YWHAG, YWHAH, YWHAQ, YWHAZ.
- BAD is functionally linked, without direction, to [same complex] CALM3.
- BAD is functionally linked, without direction, to [shared input] BCL2L11, BID.